Organism: Yersinia enterocolitica serotype O:8 / biotype 1B (strain NCTC 13174 / 8081)

Sub-pathway: CDP-diacylglycerol from sn-glycerol 3-phosphate
Step 1 of 3: Glycerol-3-phosphate acyltransferase, gene plsB (YE3857), UniProt A1JRU2, EC 2.3.1.15
  sn-glycerol 3-phosphate + an acyl-CoA = a 1-acyl-sn-glycero-3-phosphate + CoA [RHEA:15325]
  Location: Cell inner membrane; Peripheral membrane protein; Cytoplasmic side
  Evidence for the pathway: by sequence model

Pathway: CDP-diacylglycerol biosynthesis (phospholipid metabolism) in Yersinia enterocolitica serotype O:8 / biotype 1B (strain NCTC 13174 / 8081).
